microRNA: hsa-miR-653-5p
Species: Homo sapiens
Database: DIANA-TarBase

Experimentally supported targets (60):
- ABI3BP (ABI family member 3 binding protein)
- ADAR (adenosine deaminase RNA specific)
- ADNP (activity dependent neuroprotector homeobox)
- ARFGEF2 (ARF guanine nucleotide exchange factor 2)
- ATP9A (ATPase phospholipid transporting 9A)
- BCAT1 (branched chain amino acid transaminase 1)
- BIRC6 (baculoviral IAP repeat containing 6)
- C1orf52 (chromosome 1 open reading frame 52)
- CAMTA2 (calmodulin binding transcription activator 2)
- CDC50A (cell division cycle 50 P4-ATPase accessory subunit A)
- CEMIP (cell migration inducing hyaluronidase 1)
- CREB3L1 (cAMP responsive element binding protein 3 like 1)
- DCN (decorin)
- DNM2 (dynamin 2)
- DOCK10 (dedicator of cytokinesis 10)
- EEF2 (eukaryotic translation elongation factor 2)
- EHD2 (EH domain containing 2)
- FHL2 (four and a half LIM domains 2)
- FLNA (filamin A)
- GAPDH (glyceraldehyde-3-phosphate dehydrogenase)
- GAPVD1 (GTPase activating protein and VPS9 domains 1)
- H1-2 (H1.2 linker histone, cluster member)
- H1-4 (H1.4 linker histone, cluster member)
- H4C12 (H4 clustered histone 12)
- HDLBP (high density lipoprotein binding protein)
- HECTD1 (HECT domain E3 ubiquitin protein ligase 1)
- HNRNPF (heterogeneous nuclear ribonucleoprotein F)
- IGF1R (insulin like growth factor 1 receptor)
- INHBA (inhibin subunit beta A)
- LAMC1 (laminin subunit gamma 1)
- LTBP4 (latent transforming growth factor beta binding protein 4)
- MAPKAPK2 (MAPK activated protein kinase 2)
- NAV2 (neuron navigator 2)
- NFKB1 (nuclear factor kappa B subunit 1)
- OSMR (oncostatin M receptor)
- PCBP1 (poly(rC) binding protein 1)
- PHC3 (polyhomeotic homolog 3)
- PLEC (plectin)
- PLS3 (plastin 3)
- POLR2A (RNA polymerase II subunit A)
- PPP1R12A (protein phosphatase 1 regulatory subunit 12A)
- PRKDC (protein kinase, DNA-activated, catalytic subunit)
- PRNP (prion protein (Kanno blood group))
- PRSS23 (serine protease 23)
- PTGS2 (prostaglandin-endoperoxide synthase 2)
- RAD21 (RAD21 cohesin complex component)
- RAI14 (retinoic acid induced 14)
- SLC25A24 (solute carrier family 25 member 24)
- SLC29A1 (solute carrier family 29 member 1 (Augustine blood group))
- SMURF2 (SMAD specific E3 ubiquitin protein ligase 2)
- SOD2 (superoxide dismutase 2)
- TFPI2 (tissue factor pathway inhibitor 2)
- TMEM123 (transmembrane protein 123)
- TPBG (trophoblast glycoprotein)
- UBC (ubiquitin C)
- VDAC1 (voltage dependent anion channel 1)
- WARS1 (tryptophanyl-tRNA synthetase 1)
- WDFY2 (WD repeat and FYVE domain containing 2)
- WNT5A (Wnt family member 5A)
- YWHAE (tyrosine 3-monooxygenase/tryptophan 5-monooxygenase activation protein epsilon)
